EC 4.4.1.32: C-phycocyanin alpha-cysteine-84 phycocyanobilin lyase

Class: Lyases (EC 4.-.-.-) > Carbon-sulfur lyases (EC 4.4.-.-) > Carbon-sulfur lyases (EC 4.4.1.-)
Reaction catalysed:
- phycocyanobilin-L-cysteinyl(84)-[C-phycocyanin alpha-subunit] = apo-L-cysteinyl(84)-[C-phycocyanin alpha-subunit] + (2R,3E)-phycocyanobilin
Rhea reactions: phycocyanobilin-L-cysteinyl(84)-[C-phycocyanin alpha-subunit] = apo-L-cysteinyl(84)-[C-phycocyanin alpha-subunit] + (2R,3E)-phycocyanobilin (RHEA:45524)
Comments:
- The enzyme, characterized from the cyanobacterium Synechococcus elongatus PCC 7942, catalyzes the covalent attachment of the phycobilin chromophore phycocyanobilin to cysteine 84 of the alpha subunit of the phycobiliprotein C-phycocyanin.
